Organism: Mus musculus

Receptors in cell-cell communication lists:
Cd8a (T-cell surface glycoprotein CD8 alpha chain): listed by CellChatDB v2; MHC-I signalling; cell-cell contact; KEGG: mmu04514
Cd8b1: listed by CellChatDB v2; MHC-I signalling; cell-cell contact; KEGG: mmu04514

Ligand: H2-Q9
Protein name: H-2 class I histocompatibility antigen, Q9 alpha chain (Fragment)